kinetin-7-N-glucoside (cpd24520) in ModelSEED biochemistry

formula C16H19N5O6, charge 0, mass 377.0; SMILES OC[C@H]1O[C@H](n2cnc3ncnc(NCc4ccco4)c32)[C@H](O)[C@@H](O)[C@@H]1O; InChIKey AXJIOWGMASZFOU-HMXKMONRSA-N

MetaCyc CPD-4610

Formed in:
- Kinetin + UDP-GLUCOSE <=> UDP + H+ + kinetin-7-N-glucoside (rxn23994, EC 2.4.1.-)
- UDP-glucose + Kinetin <=> UDP + H+ + kinetin-7-N-glucoside (rxn23995, EC 2.4.1.-)